Rpl22 (MGI:MGI:99262)
GO-CAM causal activity model. Organism: Mus musculus.

Annotated activities:
- Rpl22 has heparin binding [direct assay: PMID 8135813]
- Rpl22 acts causally upstream of or within alpha-beta T cell differentiation [mutant phenotype: PMID 17555992]
Other statements:
- Rpl22 (located in cytoplasm) [sequence similarity: PMID 8135813]
- Rpl22 (located in ribosome) [sequence similarity: PMID 8135813]
- Rpl22 (part of ribonucleoprotein complex) [sequence orthology: PMID 18809582]